# IL6ST
Organism: Homo sapiens

Complexes listed under this subunit:
- LIF x2, IL6ST x2 [PDB; PDB:1pvh]
- CNTFR, IL6ST, IL27RA [Cellinker]
- CNTFR, IL6ST, LIFR, CLCF1 [PDB; PDB:8d7r]
- OSM, IL6ST, LIFR [PDB; PDB:8v2a, PDB:8v29]
- IL6ST x2 [PDB; PDB:3l5j, PDB:8upa, PDB:1bqu]
- CNTFR, IL6ST [ICELLNET, KEGG-MEDICUS; PMID 7852997]
- oncostatin-M receptor complex: OSM, IL6ST, OSMR [Compleat; PMID 8999038]
- IL35_receptor: IL6ST, IL12RB2 [CellPhoneDB, ICELLNET; PMID 25919641, 22306691]
- LIFR-LIF-gp130 complex: LIF, IL6ST, LIFR [CORUM, Compleat, PDB; PMID 8385113; PDB:8d6a]
- CNTF-CNTFR-gp130-LIFR complex: CNTF, CNTFR, IL6ST, LIFR [CORUM, Compleat, PDB; PMID 8385113; PDB:8d74]
- CNTF_1R: CNTFR, IL6ST, LIFR [CellChatDB, CellPhoneDB, Cellinker, Guide2Pharma, ICELLNET; PMID 9143707]
- IL6R, IL6ST [CellChatDB, Cellinker, Guide2Pharma, ICELLNET, KEGG-MEDICUS, SPIKE; PMID 9143707, 1995637]
- OSMR: IL6ST, OSMR [CellChatDB, CellPhoneDB, Cellinker, Guide2Pharma, ICELLNET, KEGG-MEDICUS; PMID 9143707]
- LIFR: IL6ST, LIFR [CellChatDB, CellPhoneDB, Cellinker, Guide2Pharma, ICELLNET, KEGG-MEDICUS; PMID 9143707, 9030543]
- IL11_receptor: IL6ST, IL11RA [CellChatDB, CellPhoneDB, Cellinker, Guide2Pharma, ICELLNET, KEGG-MEDICUS; PMID 9143707]
- IL27_receptor: IL6ST, IL27RA [CellChatDB, CellPhoneDB, Cellinker, Guide2Pharma, ICELLNET, KEGG-MEDICUS; PMID 9143707, 14764690]
- Interleukin-27 receptor-ligand complex: IL6ST, EBI3, IL27RA, IL27 [ComplexPortal, PDB; PMID 36930708, 35259821, 35579417, 28300844, 14755292, 32802395, 35920255, 17114427, 26657115, 34045653; PDB:7U7N, PDB:7u7n, PDB:8D85, PDB:8d85]
- Interleukin 11-mIL11RA-IL-6ST receptor-ligand complex: IL11 x2, IL6ST x2, IL11RA x2 [ComplexPortal, PDB; PMID 37985757, 34689057, 26876177, 12829785, 14755292, 33262481; PDB:6O4P, PDB:8dpu, PDB:8DPU, PDB:8dpt, PDB:8DPS, PDB:8dps, PDB:8DPT]
- IL6_receptor: IL6 x2, IL6R x2, IL6ST x2 [CellPhoneDB, Compleat, ComplexPortal, PDB; PMID 36930708, 9118960, 37069261, 12461182, 12829785, 35371975, 32920514, 30279168, 29405201, 30267440, 31101051, 14755292, 33786327; PDB:1p9m, PDB:1P9M, PDB:8D82, PDB:8d82]